iYali: RNA degradation
Organism: Yarrowia lipolytica
3 reactions and 2 genes.

1. enolase (y000366), EC 4.2.1.11
   2-phospho-D-glyceric acid ⇌ H2O + phosphoenolpyruvate  (cytoplasm)
   Genes: YALI0F16819g
   Evidence: PMID 7520111
   Note: Reaction included due to orthology and bidirectional BLAST with S. cerevisiae gene, added by getModelFromHomology

2. phosphofructokinase (y000886), EC 2.7.1.11
   ATP + D-fructose 6-phosphate → ADP + D-fructose 1,6-bisphosphate + H+  (cytoplasm)
   Genes: YALI0D16357g and YALI0D16357g
   Evidence: PMID 3007939
   Note: Reaction included due to bidirectional BLAST with S. cerevisiae gene, added by getModelFromHomology

3. phosphofructokinase (s7p) (y000887), EC 2.7.1.11
   ATP + sedoheptulose 7-phosphate → ADP + H+ + sedoheptulose 1,7-bisphosphate  (cytoplasm)
   Genes: YALI0D16357g and YALI0D16357g
   Note: Reaction included due to bidirectional BLAST with S. cerevisiae gene, added by getModelFromHomology

Genes: YALI0F16819g, YALI0D16357g